Organism: Arabidopsis thaliana
Source: PlantGSEA

Genes (12):
HSK, CBL, AT4G23590, HMT2, ATMS1, AT4G28410, MTO1, CORI3, HMT-1, MS2, MS3, HMT3

Gene list: METHIONINE_BIOSYNTHESIS_II
methionine biosynthesis II
Collection: other
